Mequitazine H1-Antihistamine Blood Vessel Constriction Action Pathway (SMP0174993, PW176680)

Organism: Homo sapiens
Category: Metabolite Pathway / Drug Action

Summary
Mequitazine is an H1-antihistamine. H1-antihistamines interfere with the agonist action of histamine at the H1 receptor and are administered to attenuate inflammatory process in order to treat conditions such as allergic rhinitis, allergic conjunctivitis, and urticaria. H1-antihistamines act on H1 receptors in T-cells to inhibit the immune response, in blood vessels to constrict dilated blood vessels, and in smooth muscles of lungs and intestines to relax those muscles. Allergies causes blood vessel dilation which causes swelling (edema) and fluid leakage. Mequitazine inhibits the H1 histamine receptor on blood vessel endothelial cells. This normally activates the Gq signalling cascade which activates phospholipase C which catalyzes the production of Inositol 1,4,5-trisphosphate (IP3) and Diacylglycerol (DAG). Because of the inhibition, IP3 doesn't activate the release of calcium from the sarcoplasmic reticulum, and DAG doesn't activate the release of calcium into the cytosol of the endothelial cell. This causes a low concentration of calcium in the cytosol, and it, therefore, cannot bind to calmodulin. Calcium bound calmodulin is required for the activation of the calmodulin-binding domain of nitric oxide synthase. The inhibition of nitric oxide synthesis prevents the activation of myosin light chain phosphatase. This causes an accumulation of myosin light chain-phosphate which causes the muscle to contract and the blood vessel to constrict, decreasing the swelling and fluid leakage from the blood vessels caused by allergens.

Proteins
Protein kinase C alpha type (PRKCA, P17252); Histamine H1 receptor (HRH1, P35367); Nitric oxide synthase, endothelial (NOS3, P29474); Voltage-dependent P/Q-type calcium channel subunit alpha-1A (CACNA1A, O00555); Voltage-dependent L-type calcium channel subunit beta-1 (CACNB1, Q02641); Voltage-dependent calcium channel subunit alpha-2/delta-2 (CACNA2D2, Q9NY47); Inositol 1,4,5-trisphosphate receptor type 1 (ITPR1, Q14643); Myosin light chain 3 (MYL3, P08590); Calmodulin-1 (CALM1, P0DP23); Myosin light chain kinase, smooth muscle (MYLK, Q15746); Phospholipase; Calmodulin

Genes in the diagram
GNAQ, PLCB1, PPP1CB

Compounds and other labels in the diagram
Activation; Calcium; Citrulline; diacylglycerol; FAD; Flavin Mononucleotide; Histamine; Hydrogen Ion; Inhibition; Inositol 1,4,5-trisphosphate; L-Arginine; Magnesium; Manganese; Mequitazine; NADP; NADPH; Nitric oxide; Oxygen; Phosphatidylinositol 4,5-bisphosphate; Protein; Tetrahydrobiopterin; Water

References
PMID 22035879, PMID 7913608, PMID 2174351, PMID 11752352, PMID 2890562, PMID 6701456, PMID 6387510, PMID 1678430, PMID 4074605, PMID 29126136, PMID 6385987, PMID 7925473, PMID 12508121, PMID 3417683, PMID 3357795, PMID 2789520, PMID 11118617